Phosphatidylethanolamine biosynthesis in Coxiella burnetii (strain RSA 331 / Henzerling II)

Class: Phospholipid metabolism

Sub-pathway: phosphatidylethanolamine from CDP-diacylglycerol
Step 2 of 2: Phosphatidylserine decarboxylase proenzyme, gene psd (COXBURSA331_A2025), UniProt A9NAS0, EC 4.1.1.65
  a 1,2-diacyl-sn-glycero-3-phospho-L-serine + H(+) = a 1,2-diacyl-sn-glycero-3-phosphoethanolamine + CO2 [RHEA:20828]
  Cofactors: pyruvate
  Location: Cell membrane; Peripheral membrane protein
  Function: Catalyzes the formation of phosphatidylethanolamine (PtdEtn) from phosphatidylserine (PtdSer).
  Evidence for the pathway: by sequence model
